# 14,15-Epoxyemindole SB <=> Paspaline
KEGG reaction R10353

[Equation]
14,15-Epoxyemindole SB <=> Paspaline

[Compounds]
- 14,15-Epoxyemindole SB (C20529, C28H39NO2)
- Paspaline (C20530, C28H39NO2)

[Substrate-product pairs]
- 14,15-Epoxyemindole SB / Paspaline (RC03136)

[Pathways]
- Indole diterpene alkaloid biosynthesis (map00403)
- Metabolic pathways (map01100)
- Biosynthesis of secondary metabolites (map01110)

[Modules]
- Paspaline biosynthesis, geranylgeranyl-PP + indoleglycerol phosphate => paspaline (M00661)

[Orthologs]
- paspaline synthase (PAXB, ATMB, K18387)

[Comment]
- cyclase
